Reaction: L-Arabinose <-> L-Ribulose (SABIO-RK)

Actinoplanes missouriensis: xylose isomerase (EC 5.3.1.5).
  L-Arabinose => L-Ribulose; rate law Michaelis-Menten; recombinant; pH 7, 60 °C; kcat/Km(L-Arabinose) 0.065 M^-1 s^-1, concentration(L-Arabinose) 0.0833 to 1.016 M, concentration(unknown compound) 2 mg/ml, Km(L-Arabinose) 1.5 ± 0.3 M, kcat 0.1 ± 0.006667 s^-1
Alicyclobacillus acidocaldarius: L-arabinose isomerase (EC 5.3.1.4), araA (Q2VMT2). Source: Characterization of a thermoacidophilic L-arabinose isomerase from Alicyclobacillus acidocaldarius: role of Lys-269 in pH optimum (PMID 16332764).
  L-Arabinose => L-Ribulose; rate law Michaelis-Menten; recombinant; pH 6, 65 °C; concentration(L-Arabinose) 0.005 to 0.3 M, Vmax 0.0005917 ± 3.333e-05 katal g^-1, kcat/Km(L-Arabinose) 691.7 M^-1 s^-1, kcat 0.03315 s^-1, Km(L-Arabinose) 0.048 ± 0.001 M
  L-Arabinose => L-Ribulose
  L-Arabinose => L-Ribulose; rate law Michaelis-Menten; recombinant; pH 7, 65 °C; Km(L-Arabinose) 0.0462 ± 0.0007 M, kcat 0.02855 s^-1, Vmax 0.00051 ± 1.333e-05 katal g^-1, concentration(L-Arabinose) 0.005 to 0.3 M, kcat/Km(L-Arabinose) 618.3 M^-1 s^-1
  L-Arabinose => L-Ribulose; rate law Michaelis-Menten; recombinant; pH 8, 65 °C; kcat/Km(L-Arabinose) 526.7 M^-1 s^-1, kcat 0.02497 s^-1, Vmax 0.0004467 ± 2.833e-05 katal g^-1, concentration(L-Arabinose) 0.005 to 0.3 M, Km(L-Arabinose) 0.0475 ± 0.0013 M
Arthrobacter sp.: xylose isomerase (EC 5.3.1.5).
  L-Arabinose => L-Ribulose; rate law Michaelis-Menten; pH 8, 30 °C; Vmax 3e-05 mol s^-1 g^-1, Km(L-Arabinose) 0.28 M, kcat 1.305 s^-1, kcat/Km(L-Arabinose) 4.667 M^-1 s^-1, concentration(Mg2+) 0.03 M, concentration(unknown compound) 0.43 mg/ml
Bacillus halodurans: L-arabinose isomerase (EC 5.3.1.4), araA (Q9KBQ2). Source: Characterization of a thermoacidophilic L-arabinose isomerase from Alicyclobacillus acidocaldarius: role of Lys-269 in pH optimum (PMID 16332764).
  L-Arabinose => L-Ribulose; rate law Michaelis-Menten; pH 6, 50 °C; concentration(L-Arabinose) 0.005 to 0.3 M, Km(L-Arabinose) 0.0382 ± 0.0089 M, kcat/Km(L-Arabinose) 416.7 M^-1 s^-1, Vmax 0.0002833 ± 2.333e-05 katal g^-1, kcat 0.01588 s^-1
  L-Arabinose => L-Ribulose
  L-Arabinose => L-Ribulose; rate law Michaelis-Menten; pH 7, 50 °C; Km(L-Arabinose) 0.0397 ± 0.002 M, kcat 0.02365 s^-1, Vmax 0.0004217 ± 2.833e-05 katal g^-1, concentration(L-Arabinose) 0.005 to 0.3 M, kcat/Km(L-Arabinose) 595 M^-1 s^-1
  L-Arabinose => L-Ribulose; rate law Michaelis-Menten; pH 8, 50 °C; concentration(L-Arabinose) 0.005 to 0.3 M, kcat 0.03103 s^-1, Vmax 0.0005533 ± 8e-05 katal g^-1, Km(L-Arabinose) 0.0438 ± 0.0002 M, kcat/Km(L-Arabinose) 708.3 M^-1 s^-1
Geobacillus stearothermophilus: L-arabinose isomerase (EC 5.3.1.4), araA (Q9S467). Source: Cloning, purification and biochemical characterization of metallic-ions independent and thermoactive l-arabinose isomerase from the Bacillus stearothermophilus US100 strain (PMID 16386851).
  L-Arabinose => L-Ribulose; activated by Co2+, Mn2+; rate law Michaelis-Menten; recombinant; pH 7.5, 80 °C; concentration(Mn2+) 0.001 M, kcat/Km(L-Arabinose) 1190 M^-1 s^-1, concentration(Co2+) 0.0002 M, Vmax 0.0006967 katal g^-1, concentration(L-Arabinose) 0.0025 to 0.025 M, Km(L-Arabinose) 0.02857 M
Geobacillus stearothermophilus: L-arabinose isomerase (EC 5.3.1.4), araA (Q9S467). Source: Probing the essential catalytic residues and substrate affinity in the thermoactive Bacillus stearothermophilus US100 L-arabinose isomerase by site-directed mutagenesis (PMID 17337581).
  L-Arabinose => L-Ribulose; cofactor Mn2+; recombinant; pH 7.5, 80 °C; specific enz. activity 0.003067 mol s^-1 g^-1, kcat/Km(L-Arabinose) 1194 M^-1 s^-1, concentration(L-Arabinose) 0.001 to 0.8 M, kcat 33.94 ± 0.001167 s^-1, concentration(Mn2+) 0.001 M, Km(L-Arabinose) 0.02842 ± 0.00012 M
  L-Arabinose => L-Ribulose; cofactor Mn2+
  L-Arabinose => L-Ribulose; cofactor Mn2+; recombinant; pH 7.5, 80 °C; Km(Mn2+) 0.0256 M
Lactobacillus plantarum: L-arabinose isomerase (EC 5.3.1.4). Source: Pentose fermentation by Lactobacillus plantarum. II. L-arabinose isomerase (PMID 13539034).
  L-Arabinose => L-Ribulose; rate law Michaelis-Menten; pH 7.5, 23 °C; Km(L-Arabinose) 0.028 M, concentration(L-Arabinose) 0 to 0.08 M
  L-Arabinose => L-Ribulose; rate law Michaelis-Menten; pH 7.5, 23 °C; concentration(L-Ribulose) 0 to 0.06 M, Km(L-Ribulose) 0.018 M
Lactobacillus plantarum: L-arabinose isomerase (EC 5.3.1.4), araA (A9J246). Source: Characterization of an l-arabinose isomerase from the Lactobacillus plantarum NC8 strain showing pronounced stability at acidic pH (PMID 18031349).
  L-Arabinose => L-Ribulose; rate law Michaelis-Menten; recombinant; pH 7.5, 60 °C; Vmax 0.0006667 mol s^-1 g^-1, kcat 11.22 s^-1, concentration(L-Arabinose) 0.001 to 0.8 M, kcat/Km(L-Arabinose) 258.3 M^-1 s^-1, Km(L-Arabinose) 0.0434 M
Lactobacillus sakei: L-arabinose isomerase (EC 5.3.1.4).
  L-Arabinose => L-Ribulose; recombinant; pH 7.5, 35 °C; Km(L-Arabinose) 0.0319 M, concentration(Mn2+) 0.0008 M, kcat/Km(L-Arabinose) 1015 M^-1 s^-1, kcat 32.38 s^-1, concentration(L-Arabinose) 0.001 to 0.8 M, Vmax 0.00635 mol s^-1 g^-1, concentration(Mg2+) 0.0008 M
Lactobacillus sakei: L-arabinose isomerase (EC 5.3.1.4), araA (Q38UH2). Source: The acid tolerant L-arabinose isomerase from the food grade Lactobacillus sakei 23K is an attractive D-tagatose producer (PMID 20688514).
  L-Arabinose => L-Ribulose; activated by Mn2+, Mg2+; recombinant; pH 5.5, 35 °C; kcat/Km(L-Arabinose) 1080 M^-1 s^-1, concentration(Mn2+) 0.0008 M, Km(L-Arabinose) 0.0316 M, concentration(L-Arabinose) 0.001 to 0.8 M, Vmax 0.0044 mol s^-1 g^-1, kcat 34.12 s^-1, concentration(Mg2+) 0.0008 M
  L-Arabinose => L-Ribulose; activated by Mg2+, Mn2+; recombinant; pH 4.5, 35 °C; kcat/Km(L-Arabinose) 926.7 M^-1 s^-1, kcat 30.7 s^-1, Km(L-Arabinose) 0.0314 M, concentration(Mn2+) 0.0008 M, concentration(Mg2+) 0.0008 M, Vmax 0.002867 mol s^-1 g^-1, concentration(L-Arabinose) 0.001 to 0.8 M
  L-Arabinose => L-Ribulose; activated by Mg2+, Mn2+; recombinant; pH 6.5, 35 °C; concentration(L-Arabinose) 0.001 to 0.8 M, concentration(Mn2+) 0.0008 M, concentration(Mg2+) 0.0008 M, kcat/Km(L-Arabinose) 1075 M^-1 s^-1, Vmax 0.004433 mol s^-1 g^-1, Km(L-Arabinose) 0.0317 M, kcat 34.08 s^-1
Thermotoga maritima: L-arabinose isomerase (EC 5.3.1.4), araA (Q9WYB3). Source: Characterization of a thermostable L-arabinose (D-galactose) isomerase from the hyperthermophilic eubacterium Thermotoga maritima (PMID 15006759).
  L-Arabinose => L-Ribulose; cofactor Co2+, Mn2+; rate law Michaelis-Menten; recombinant; pH 7.5, 90 °C; concentration(Mn2+) 0.005 M, concentration(Co2+) 0.001 M, Km(L-Arabinose) 0.031 M, concentration(L-Arabinose) 0.001 to 0.8 M, Vmax 0.0006883 mol s^-1 g^-1, kcat/Km(L-Arabinose) 1247 M^-1 s^-1
Thermotoga neapolitana: L-arabinose isomerase (EC 5.3.1.4), araA (Q8RMB9). Source: Cloning, expression and characterization of L-arabinose isomerase from Thermotoga neapolitana: bioconversion of D-galactose to D-tagatose using the enzyme (PMID 12076797).
  L-Arabinose => L-Ribulose; cofactor Co2+, Mn2+; recombinant; pH 7, 85 °C; concentration(L-Arabinose) 0.01 to 0.5 M, Km(L-Arabinose) 0.116 M, concentration(Co2+) 0.001 M, Vmax 0.001983 katal g^-1, kcat/Km(L-Arabinose) 968.3 M^-1 s^-1, concentration(Mn2+) 0.001 M